Pathway: IMP biosynthesis via de novo pathway
Organism: Macaca fascicularis (Crab-eating macaque) (Cynomolgus monkey)

Class: Purine metabolism

Sub-pathway: 5-amino-1-(5-phospho-D-ribosyl)imidazole-4-carboxamide from 5-amino-1-(5-phospho-D-ribosyl)imidazole-4-carboxylate
Step 2 of 2: Adenylosuccinate lyase, gene ADSL, UniProt Q8HXY5, EC 4.3.2.2
  N(6)-(1,2-dicarboxyethyl)-AMP = fumarate + AMP [RHEA:16853]
  (2S)-2-[5-amino-1-(5-phospho-beta-D-ribosyl)imidazole-4-carboxamido]succinate = 5-amino-1-(5-phospho-beta-D-ribosyl)imidazole-4-carboxamide + fumarate [RHEA:23920]
  Function: Catalyzes two non-sequential steps in de novo AMP synthesis: converts (S)-2-(5-amino-1-(5-phospho-D-ribosyl)imidazole-4-carboxamido)succinate (SAICAR) to fumarate plus 5-amino-1-(5-phospho-D-ribosyl)imidazole-4-carboxamide, and thereby also contributes to de novo IMP synthesis, and converts succinyladenosine monophosphate (SAMP) to AMP and fumarate.
